MIR4271 (Homo sapiens): relations recorded in Comparative Toxicogenomics Database

MIR4271 is affected by ochratoxin A [PMID 30559759]; potassium bromate [PMID 30559759]; quercetin [PMID 21632981]; sodium fluoride [PMID 26339601]; toluene [PMID 28245982].